A KEGG ortholog group

[Pathways]
Quorum sensing (map02024)

This ortholog is response regulator aspartate phosphatase B.
KEGG ortholog K06360
Symbol: rapB
EC: 3.1.-.-

[Genes in model organisms]
Bacillus subtilis subsp. subtilis 168: rapB

[References]
Tzeng YL et al. Characterization of interactions between a two-component response regulator, Spo0F, and its phosphatase, RapB. Biochemistry 37:16538-45 (1998) PMID:9843420
